Pigment biosynthesis in Trichophyton rubrum (strain ATCC MYA-4607 / CBS 118892) (Athlete's foot fungus)

Class: Pigment biosynthesis

Member: Non-reducing polyketide synthase vioA, gene vioA, UniProt F2SL87, EC 2.3.1.-
  6 malonyl-CoA + acetyl-CoA + 6 H(+) => nor-toralactone + 6 CO2 + 7 CoA + 2 H2O [RHEA:62892] PMID:40197033
  Cofactors: pantetheine 4'-phosphate
  Function: Non-reducing polyketide synthase; part of the gene cluster that mediates the biosynthesis of viomellein, a red mycelium pigment and potent antibacterial compound that may aid the progression of pathogenesis (PubMed:40197033). VioA catalyzes the first step and condenses one acetyl-CoA and 6 malonyl-CoA units to form the first intermediate, the cyclic heptaketide nor-toralactone (PubMed:40197033). The short-chain dehydrogenase/reductase vioC and the O-methyltransferase vioM then convert nor-toralactone into semivioxanthin. Semivioxanthin is probably transported across the plasma membrane by the viomellein-specific pump vioT for further enzymatic processing by the extracellular complex composed of vioL, vioF, vioO1 and vioO2 to yield final viomellein. The multicopper oxidase vioL with the help of vioF are involved in dimerization of semivioxanthin to vioxanthin. Finally, the monooxygenase vioO1 and the FAD-linked oxidoreductase vioO2 are responsible of several oxidations leading to the formation of viomellein and xanthomegnin. Semixanthomegnin is also produced by the cluster, however, the order of the reactions could not be determined (Probable).
  Evidence for the pathway: experimental (PMID:40197033)
Member: Short-chain dehydrogenase/reductase vioC, gene vioC, UniProt F2SL85, EC 1.-.-.-
  Function: Short-chain dehydrogenase/reductase; part of the gene cluster that mediates the biosynthesis of viomellein, a red mycelium pigment and potent antibacterial compound that may aid the progression of pathogenesis (PubMed:40197033). Within the pathway, the reductase vioC and the O-methyltransferase vioM catalyze the reduction and the methylation reactions that convert nor-toralactone into semivioxanthin (PubMed:40197033). The first step is performed by the polyketide synthase which condenses one acetyl-CoA and 6 malonyl-CoA units to form the first intermediate, the cyclic heptaketide nor-toralactone. The short-chain dehydrogenase/reductase vioC and the O-methyltransferase vioM then convert nor-toralactone into semivioxanthin. Semivioxanthin is probably transported across the plasma membrane by the viomellein-specific pump vioT for further enzymatic processing by the extracellular complex composed of vioL, vioF, vioO1 and vioO2 to yield final viomellein. The multicopper oxidase vioL with the help of vioF are involved in dimerization of semivioxanthin to vioxanthin. Finally, the monooxygenase vioO1 and the FAD-linked oxidoreductase vioO2 are responsible of several oxidations leading to the formation of viomellein and xanthomegnin. Semixanthomegnin is also produced by the cluster, however, the order of the reactions could not be determined (Probable).
  Evidence for the pathway: experimental (PMID:40197033)
Member: Viomellein biosynthesis cluster protein F, gene vioF, UniProt F2SL84
  Location: Cell membrane; Single-pass membrane protein
  Function: Part of the gene cluster that mediates the biosynthesis of viomellein, a red mycelium pigment and potent antibacterial compound that may aid the progression of pathogenesis (PubMed:40197033). Within the pathway, vioF assist the multicopper oxidase vioL to catalyze the dimerization of semivioxanthin to vioxanthin (PubMed:40197033). The first step is performed by the polyketide synthase which condenses one acetyl-CoA and 6 malonyl-CoA units to form the first intermediate, the cyclic heptaketide nor-toralactone. The short-chain dehydrogenase/reductase vioC and the O-methyltransferase vioM then convert nor-toralactone into semivioxanthin. Semivioxanthin is probably transported across the plasma membrane by the viomellein-specific pump vioT for further enzymatic processing by the extracellular complex composed of vioL, vioF, vioO1 and vioO2 to yield final viomellein. The multicopper oxidase vioL with the help of vioF are involved in dimerization of semivioxanthin to vioxanthin. Finally, the monooxygenase vioO1 and the FAD-linked oxidoreductase vioO2 are responsible of several oxidations leading to the formation of viomellein and xanthomegnin. Semixanthomegnin is also produced by the cluster, however, the order of the reactions could not be determined (Probable).
  Evidence for the pathway: experimental (PMID:40197033)
Member: Multicopper oxidase vioL, gene vioL, UniProt F2SL83, EC 1.-.-.-
  Location: Secreted. Secreted, extracellular space
  Function: Multicopper oxidase; part of the gene cluster that mediates the biosynthesis of viomellein, a red mycelium pigment and potent antibacterial compound that may aid the progression of pathogenesis (PubMed:40197033). Within the pathway, vioF to catalyze the dimerization of semivioxanthin to vioxanthin with the help of vioL (PubMed:40197033). The first step is performed by the polyketide synthase which condenses one acetyl-CoA and 6 malonyl-CoA units to form the first intermediate, the cyclic heptaketide nor-toralactone. The short-chain dehydrogenase/reductase vioC and the O-methyltransferase vioM then convert nor-toralactone into semivioxanthin. Semivioxanthin is probably transported across the plasma membrane by the viomellein-specific pump vioT for further enzymatic processing by the extracellular complex composed of vioL, vioF, vioO1 and vioO2 to yield final viomellein. The multicopper oxidase vioL with the help of vioF are involved in dimerization of semivioxanthin to vioxanthin. Finally, the monooxygenase vioO1 and the FAD-linked oxidoreductase vioO2 are responsible of several oxidations leading to the formation of viomellein and xanthomegnin. Semixanthomegnin is also produced by the cluster, however, the order of the reactions could not be determined (Probable).
  Evidence for the pathway: experimental (PMID:40197033)
Member: O-methyltransferase vioM, gene vioM, UniProt F2SL82, EC 2.1.1.-
  Function: Short-chain dehydrogenase/reductase; part of the gene cluster that mediates the biosynthesis of viomellein, a red mycelium pigment and potent antibacterial compound that may aid the progression of pathogenesis (PubMed:40197033). Within the pathway, the reductase vioC and the O-methyltransferase vioM catalyze the reduction and the methylation reactions that convert nor-toralactone into semivioxanthin (PubMed:40197033). The first step is performed by the polyketide synthase which condenses one acetyl-CoA and 6 malonyl-CoA units to form the first intermediate, the cyclic heptaketide nor-toralactone. The short-chain dehydrogenase/reductase vioC and the O-methyltransferase vioM then convert nor-toralactone into semivioxanthin. Semivioxanthin is probably transported across the plasma membrane by the viomellein-specific pump vioT for further enzymatic processing by the extracellular complex composed of vioL, vioF, vioO1 and vioO2 to yield final viomellein. The multicopper oxidase vioL with the help of vioF are involved in dimerization of semivioxanthin to vioxanthin. Finally, the monooxygenase vioO1 and the FAD-linked oxidoreductase vioO2 are responsible of several oxidations leading to the formation of viomellein and xanthomegnin. Semixanthomegnin is also produced by the cluster, however, the order of the reactions could not be determined (Probable).
  Evidence for the pathway: experimental (PMID:40197033)
Member: Monooxygenase vioO1, gene vioO1, UniProt F2SL86, EC 1.-.-.-
  Cofactors: FAD
  Location: Secreted. Secreted, extracellular space
  Function: Monooxygenase; part of the gene cluster that mediates the biosynthesis of viomellein, a red mycelium pigment and potent antibacterial compound that may aid the progression of pathogenesis (PubMed:40197033). Within the pathway, vioO1 and vioO2 are responsible of several oxidation step of vioxanthin to produce viomellein and xanthomegnin (PubMed:40197033). The first step is performed by the polyketide synthase which condenses one acetyl-CoA and 6 malonyl-CoA units to form the first intermediate, the cyclic heptaketide nor-toralactone. The short-chain dehydrogenase/reductase vioC and the O-methyltransferase vioM then convert nor-toralactone into semivioxanthin. Semivioxanthin is probably transported across the plasma membrane by the viomellein-specific pump vioT for further enzymatic processing by the extracellular complex composed of vioL, vioF, vioO1 and vioO2 to yield final viomellein. The multicopper oxidase vioL with the help of vioF are involved in dimerization of semivioxanthin to vioxanthin. Finally, the monooxygenase vioO1 and the FAD-linked oxidoreductase vioO2 are responsible of several oxidations leading to the formation of viomellein and xanthomegnin. Semixanthomegnin is also produced by the cluster, however, the order of the reactions could not be determined (Probable).
  Evidence for the pathway: experimental (PMID:40197033)
Member: FAD-linked oxidoreductase vioO2, gene vioO2, UniProt F2SL79, EC 1.-.-.-
  Cofactors: FAD
  Location: Secreted. Secreted, extracellular space
  Function: FAD-linked oxidoreductase; part of the gene cluster that mediates the biosynthesis of viomellein, a red mycelium pigment and potent antibacterial compound that may aid the progression of pathogenesis (PubMed:40197033). Within the pathway, vioO1 and vioO2 are responsible of several oxidation step of vioxanthin to produce viomellein and xanthomegnin (PubMed:40197033). The first step is performed by the polyketide synthase which condenses one acetyl-CoA and 6 malonyl-CoA units to form the first intermediate, the cyclic heptaketide nor-toralactone. The short-chain dehydrogenase/reductase vioC and the O-methyltransferase vioM then convert nor-toralactone into semivioxanthin. Semivioxanthin is probably transported across the plasma membrane by the viomellein-specific pump vioT for further enzymatic processing by the extracellular complex composed of vioL, vioF, vioO1 and vioO2 to yield final viomellein. The multicopper oxidase vioL with the help of vioF are involved in dimerization of semivioxanthin to vioxanthin. Finally, the monooxygenase vioO1 and the FAD-linked oxidoreductase vioO2 are responsible of several oxidations leading to the formation of viomellein and xanthomegnin. Semixanthomegnin is also produced by the cluster, however, the order of the reactions could not be determined (Probable).
  Evidence for the pathway: experimental (PMID:40197033)
Member: Viomellein biosynthesis cluster transcription factor vioR, gene vioR, UniProt F2SL80
  Location: Nucleus
  Function: Transcription factor; part of the gene cluster that mediates the biosynthesis of viomellein, a red mycelium pigment and potent antibacterial compound that may aid the progression of pathogenesis (PubMed:40197033). Probably positively regulates the expression of the cluster genes and subsequent viomellein production (Probable).
  Evidence for the pathway: experimental (PMID:40197033)
Member: FMFS-type transporter vioT, gene vioT, UniProt F2SL81
  Location: Membrane; Multi-pass membrane protein
  Function: MFS-type transporter; part of the gene cluster that mediates the biosynthesis of viomellein, a red mycelium pigment and potent antibacterial compound that may aid the progression of pathogenesis (PubMed:40197033). Within the pathway, vioT probably transports semivioxanthin across the plasma membrane for further enzymatic processing by the extracellular complex composed of vioL, vioF, vioO1 and vioO2 to yield final viomellein (By similarity).
  Evidence for the pathway: experimental (PMID:40197033)
